Chromaffin granule membrane
Organism: Homo sapiens
Source: UniProt location, location

Members (7):
- ATP8A1, CYB561, DBH, DNAJC5, SLC17A9, SYT1, SYT2